NPPA-NPR1 signaling
KEGG network element N01783, Homo sapiens
Type: Reference

Definition:
NPPA -> NPR1 -> cGMP -> PRKG1/2

Steps:
1) NPPA activates NPR1.
2) NPR1 leads to cGMP (3', 5'-Cyclic GMP).
3) cGMP activates PRKG1/2 (PRKG1, PRKG2).

Metabolites:
- 3',5'-Cyclic GMP (C00942)

Genes:
- NPPA; natriuretic peptide A (GeneID 4878)
- NPR1; natriuretic peptide receptor 1 (GeneID 4881)
- PRKG1; protein kinase cGMP-dependent 1 (GeneID 5592)
- PRKG2; protein kinase cGMP-dependent 2 (GeneID 5593)

Network maps:
- Hormone/cytokine signaling (nt06325)

References:
- Zois NE et al. Natriuretic peptides in cardiometabolic regulation and disease. Nat Rev Cardiol 11:403-12 (2014) PMID:24820868
